Clocking Epilepsies: A Chronomodulated Strategy-Based Therapy for Rhythmic Seizures
Clocking Epilepsies: A Chronomodulated Strategy-Based Therapy for Rhythmic Seizures. Sha Sun, et al. Int J Mol Sci. 2023 Feb;24(4):4223. PMC9962262, F3

Mammalian circadian clockwork model. Three transcription-translation feedback loops are known to operate in the mammalian circadian clock. In the first loop, the CLOCK: BMAL1 heterodimer activates the expression of target genes, including Per genes (Per1, Per2, and Per3) and Cry genes (Cry1 and Cry2) via binding to E-box (5′-CACGTG-3′) in their promoter regions, whereas the PER: CRY heterodimer interferes with the transcriptional activity of the CLOCK-BMAL1 heterodimer and turns off their own expression. In the second loop, Rorα/β and Rev-erbα/β are regulated by CLOCK and BMAL1 via E-box, whereas their proteins RORα/β and REV-ERBα/β activate and suppress Bmal1 by competing for binding to the RORE (retinoic-acid-related orphan receptor response element). In the third loop, Dbp, Hlf, Tef, and E4bp4/Nfil3 are all regulated by CLOCK and BMAL1 via E-box, whereas their proteins DBP, HIF, TEF, and E4BP4/NFIL3 bind to D-box in the promoter regions of their target genes, where DBP, HIF, and TEF activate D-box-containing genes and E4BP4/NFIL3 represses them. Among these three circadian clock-controlled cis-elements-mediated transcriptional feedback loops, the E/E’-box-mediated loop plays the dominant role in the circadian clock. In addition, the mTOR pathway has been shown to contribute to circadian regulation. Color arrows indicate transcription or translation, black arrows transcription activation, and turnstile symbol suppression.

Text mining of the figure suggests these Homo sapiens genes: BMAL1, CLOCK, GSK3B, RORA, RORB, MTOR
